Organism: Homo sapiens

Regulation collected from pathway and interaction resources:
- EFNB3 (Ephrin-B3) activates [this gene product] [CellCall, CellChatDB, CellPhoneDB, CellTalkDB, DLRP, EMBRACE, Fantom5, HPMR, HPRD, ICELLNET, Ramilowski2015, SIGNOR, STRING, SignaLink3, Wang, connectomeDB2020, iTALK; PMID 93308639484836, 15114347, 9330863, 9484836, 24003208, 11114742, 18988627, 21071413, 23331499, 9267020]
- EFNB2 (Ephrin-B2) activates [this gene product] [CellCall, CellChatDB, CellPhoneDB, CellTalkDB, DLRP, EMBRACE, Fantom5, HPMR, ICELLNET, Ramilowski2015, SIGNOR, STRING, SignaLink3, Wang, connectomeDB2020, iTALK; PMID 9330863, 15114347, 24003208, 11114742, 8559144, 23331499, 9576626]
- EFNB1 (Ephrin-B1) activates [this gene product] [CellCall, CellChatDB, CellPhoneDB, CellTalkDB, DLRP, EMBRACE, Fantom5, HPMR, ICELLNET, Ramilowski2015, SIGNOR, STRING, SignaLink3, Wang, connectomeDB2020, iTALK; PMID 9330863, 15114347, 24003208, 11114742, 23331499, 9576626]
- [this gene product] ([this gene product]) activates [this gene product] [HINT, HPRD, HPRD-phos, PhosphoSite, SIGNOR, dbPTM, iPTMnet, phosphoELM; PMID 24677421, 9674711, 19369195]
- AFDN (Afadin) acts on [this gene product] [CellTalkDB, Cellinker, DOMINO, Fantom5, HPRD, Lit-BM-17, PDZBase, Ramilowski2015, SPIKE, STRING, connectomeDB2020, iTALK; PMID 9707552]
- Signalling regulators without a cited paper, each activates [this gene product]: ZAP70 [PhosphoNetworks, Wang]
- CTNNB1 (Catenin beta-1) induces transcription of [this gene product] [TFactS; PMID 12408869, 12782598]
- Small molecules without a cited paper, each acts on [this gene product]: 121269225, 16722836, 24821094, 25126798, 3081361, 71226662 [CancerDrugsDB]
- Phosphorylation at Tyr614 by [this gene product] [HPRD, KEA, PhosphoSite, RLIMS-P, SIGNOR, phosphoELM; PMID 9674711]

Intercellular roles and location: adhesion, cell adhesion, cell surface, cell surface ligand, extracellular, intracellular, plasma membrane, plasma membrane transmembrane, receptor, transmembrane, transmembrane predicted
NetPath pathways: Epidermal growth factor receptor (EGFR)
SignaLink pathways: Receptor tyrosine kinase

Target: EPHB3
Identifier: P54753
Protein name: Ephrin type-B receptor 3